Organism: Escherichia coli K-12 MG1655
General function: Involved in 'de novo' pyrimidine base biosynthetic process
Specific function: Involved in allosteric regulation of aspartate carbamoyltransferase

Metabolites:
Carbamoylphosphate; Hydrogen ion; L-Aspartic acid; N-carbamoyl-L-aspartate; Phosphate; Ureidosuccinic acid

Gene Ontology:
Component: aspartate carbamoyltransferase complex; macromolecular complex; protein complex
Process: 'de novo' pyrimidine base biosynthetic process; cellular aromatic compound metabolic process; cellular metabolic process; metabolic process; nucleobase metabolic process; pyrimidine base biosynthetic process; pyrimidine base metabolic process

References:
PMID 9278503, PMID 7610040, PMID 3912513, PMID 2271529, PMID 16738553, PMID 6377306, PMID 9298646, PMID 364472, PMID 6364131, PMID 2271528, PMID 4872216

Protein: Aspartate carbamoyltransferase regulatory chain (pyrI, b4244, UniProt P0A7F3)